Curated chemical-gene interactions, Comparative Toxicogenomics Database
Organism: Homo sapiens

Interactions in context:
- the compound inhibits the reaction [IL1B protein results in increased expression of MMP13] (PMID 21347999)

Compound: 1,3-diacetoxytetradeca-6,12-dien-8,10-diyne (MeSH C579534)
